Regulator: JAK2 (Janus kinase 2) (part 1 of 2)
Species: Homo sapiens
Database: CollecTRI2
Regulator class: candidate transcription cofactor
Content: signed links from curated resources and from text mining of abstracts (ExTRI2); counts in brackets are statements of an increase or a decrease

Activated targets (428):
- STEAP4: ExTRI2 (4 up, 0 down); PMID 19289123, 14988015, 12967343
- CYP2C18: ExTRI2 (3 up, 0 down); PMID 15591245, 23077183, 17682071, 17332060
- SHMT2: ExTRI2; PMID 31500219
- CUX1: ExTRI2; PMID 24019958
- S100A4: ExTRI2; PMID 22561747, 31454154
- BCAM: ExTRI2; PMID 17412890
- FN1: ExTRI2 (5 up, 1 down); PMID 12453907, 34335747, 25088002
- ARF6: ExTRI2; PMID 19642173
- STAT5B: ExTRI2 (7 up, 0 down); PMID 10830280, 30948489, 28922406, 10618497, 11682625, 15591245, 18430728, 15169911 and 1 more
- EDN1: ExTRI2 (2 up, 0 down); PMID 36620869
- SLC16A7 (solute carrier family 16 member 7): ExTRI2; PMID 19794395
- CCL15: ExTRI2; PMID 23690481
- MRC1 (mannose receptor C-type 1): ExTRI2 (2 up, 0 down); PMID 36612128, 34191381
- DNMT3A: ExTRI2; PMID 17998942
- VIM: ExTRI2 (4 up, 1 down); PMID 19088723, 30074127, 32516133, 18271926, 21823612
- SLC30A2: ExTRI2 (2 up, 0 down); PMID 19494234, 25016022
- H19: ExTRI2; PMID 15525575
- NOX1: ExTRI2 (3 up, 0 down); PMID 35418176, 19508391
- LMO2: ExTRI2 (3 up, 2 down); PMID 23929215, 25691062, 22222369, 19783980, 26216197, 20861460
- AIM2 (absent in melanoma 2): ExTRI2; PMID 33731931
- ONECUT1: ExTRI2; PMID 28922406
- EGR1: ExTRI2 (2 up, 0 down); PMID 9028942
- CASP3: ExTRI2 (9 up, 3 down); PMID 33123268, 24733040, 34212271, 28239766, 23880305, 31250048, 22466958, 25724470 and 6 more
- METTL16: ExTRI2; PMID 33370249
- PFKFB3: ExTRI2; PMID 21860432
- PDCD1: ExTRI2; PMID 32732359
- CD177: ExTRI2; PMID 17898576
- ELF3: ExTRI2; PMID 29550824
- PTPRO: ExTRI2; PMID 32581055
- CDH1: ExTRI2 (2 up, 0 down); PMID 15592524, 18271926, 32516133
- TSLP: ExTRI2 (2 up, 0 down); PMID 32783069, 35020848
- SH2B2: ExTRI2; PMID 10374881, 15767667
- FASN: ExTRI2 (2 up, 0 down); PMID 23407880, 27450794, 37553421, 11374539, 31261036
- ATP2A2: ExTRI2; PMID 25731682
- BMI1: ExTRI2 (2 up, 0 down); PMID 26362718, 26376676
- AXIN2: ExTRI2; PMID 33194732
- IL6R: ExTRI2 (3 up, 0 down); PMID 11497497, 30158543, 31773675
- LRG1: ExTRI2; PMID 34930899
- NLRC5 (NLR family CARD domain containing 5): ExTRI2 (3 up, 0 down); PMID 24445959
- GHR: ExTRI2 (14 up, 10 down); PMID 16497804, 21347402, 17488973, 15777207, 16081639, 33268090, 28922406, 9076344 and 10 more
- ESRRA: ExTRI2 (2 up, 0 down); PMID 27041564
- HDAC8: ExTRI2 (2 up, 0 down); PMID 28390197
- SPHK1: ExTRI2 (2 up, 0 down); PMID 17599053
- PIM1: ExTRI2 (7 up, 0 down); PMID 18775810, 11867689, 29575334, 12668877, 29128809, 26166822, 11164909, 9417042
- HMGB1: ExTRI2 (3 up, 0 down); PMID 29434719, 23407880, 29393445, 12646658, 38026444, 17172981, 20442692
- BCL2L1: ExTRI2 (19 up, 1 down); PMID 20534983, 22310976, 15016732, 21247487, 15604280, 17643100, 10960479, 10979952 and 16 more
- SH2B3: ExTRI2; PMID 19293402
- ZHX2: ExTRI2; PMID 28922406
- PDX1: ExTRI2; PMID 32361558
- CEP55: ExTRI2; PMID 30096813
- TLR2: ExTRI2; PMID 23232980
- SHC1: ExTRI2; PMID 10409649
- PADI3: ExTRI2 (2 up, 0 down); PMID 26799659
- GCH1: ExTRI2 (3 up, 0 down); PMID 15604419, 18054268, 20139166
- PRKAA1: ExTRI2; PMID 19724019
- LIF: ExTRI2; PMID 21901172
- ENO2: ExTRI2 (2 up, 0 down); PMID 27998796, 15894558
- HAX1: ExTRI2 (2 up, 0 down); PMID 37438690
- LY96: ExTRI2 (2 up, 0 down); PMID 21572044
- GAB2: ExTRI2; PMID 18644434, 18071309
- PHLDA1: ExTRI2 (4 up, 0 down); PMID 26239656
- PRLR: ExTRI2 (5 up, 0 down); PMID 11495699, 23211297, 7537736, 18252943, 7537382, 9202403, 37232489
- MYLK (myosin light chain kinase): ExTRI2; PMID 30995068
- PSMB9 (proteasome 20S subunit beta 9): ExTRI2; PMID 32331228
- ACE: ExTRI2 (4 up, 0 down); PMID 15932931
- IRF5 (interferon regulatory factor 5): ExTRI2; PMID 28818665
- MITF: ExTRI2; PMID 31547367
- RAP1A: ExTRI2 (2 up, 0 down); PMID 24368807, 12734187
- CYBB: ExTRI2 (5 up, 0 down); PMID 15496449, 30225551, 29388693
- GGH: ExTRI2; PMID 23782942
- PPARG: ExTRI2 (3 up, 0 down); PMID 29018784, 21368206, 36940733
- IGFALS: ExTRI2 (3 up, 0 down); PMID 37162340, 26670721, 26843474
- NELFCD: ExTRI2; PMID 37269741
- CAV1: ExTRI2; PMID 30830585, 27316329
- JAK1: ExTRI2 (2 up, 0 down); PMID 17550976, 28965767
- CXCR3: ExTRI2 (2 up, 0 down); PMID 22972985, 25289677
- SOX2: ExTRI2 (3 up, 0 down); PMID 25151964, 26036311, 30787270
- PLA2G4A: ExTRI2 (6 up, 0 down); PMID 24441870, 30662340, 15322111, 12529382
- DEFB4A: ExTRI2; PMID 18556347
- CD209: ExTRI2; PMID 32850477
- MPL: ExTRI2 (3 up, 3 down); PMID 19157266, 20445018, 18297515, 37616564, 24919369, 15899890, 22378845, 21527831
- CCL2: ExTRI2 (15 up, 0 down); PMID 18089573, 22218715, 15063799, 34014157, 34724561, 17255531, 27558873, 16792687 and 6 more
- IGF2: ExTRI2 (2 up, 0 down); PMID 18835816, 12554791, 18253483
- NPY: ExTRI2 (4 up, 1 down); PMID 12590942, 17951545, 36545693, 18588949
- ESR1 (estrogen receptor 1): ExTRI2 (7 up, 3 down); PMID 11682625, 21907792, 12670737, 18271926
- MUC4: ExTRI2; PMID 22614008
- SAA1: ExTRI2; PMID 14733913
- AGT: ExTRI2 (6 up, 3 down); PMID 23844114, 14726487, 11457752, 10856262, 26573705, 28447719, 27009340, 15770649
- STAR: ExTRI2 (6 up, 0 down); PMID 15666812, 14565954, 16061232
- SPP1: ExTRI2 (3 up, 0 down); PMID 36328755, 29254164, 35593388
- TIAM2: ExTRI2; PMID 36419799
- CCL11: ExTRI2; PMID 22157542
- CXCL9: ExTRI2 (3 up, 0 down); PMID 34859389, 17255201
- TRIM21 (tripartite motif containing 21): ExTRI2; PMID 36958437
- CDH2 (cadherin 2): ExTRI2; PMID 19088723
- TP53: ExTRI2 (3 up, 2 down); PMID 29242197, 32210710, 36246395, 14597737, 32013587, 16847321, 24947242, 30995068
- MUC13: ExTRI2 (2 up, 0 down); PMID 24097071
- ICAM1: ExTRI2 (11 up, 0 down); PMID 12672794, 32887724, 14978237, 26997994, 19741199, 23690481, 15498849, 11163041 and 2 more
- HSP90AA1: ExTRI2 (3 up, 1 down); PMID 22552610, 19014541, 29186352, 22521289, 23228483, 27551334, 20852385
- NLRP3: ExTRI2 (4 up, 3 down); PMID 28083517, 35020848, 22986467, 32265704, 34367186, 35013905
- CD14 (CD14 molecule): ExTRI2; PMID 34457118
- YTHDF3: ExTRI2; PMID 33370249
- RARRES2: ExTRI2; PMID 19233230
- MGMT (O-6-methylguanine-DNA methyltransferase): ExTRI2; PMID 37298405
- RECQL5: ExTRI2; PMID 29627078
- CXCL11: ExTRI2 (3 up, 0 down); PMID 34859389, 17255201
- KIR2DL4: ExTRI2; PMID 34158475
- MMP14 (matrix metallopeptidase 14): ExTRI2; PMID 23688618, 24462646
- IL3: ExTRI2; PMID 31375130
- ABCB6: ExTRI2; PMID 23857432
- EPOR: ExTRI2 (6 up, 0 down); PMID 11239466, 17052978, 27067977, 11779507, 9030561, 23221524, 9052992, 27389715
- E2F1: ExTRI2; PMID 35155249
- S100B: ExTRI2; PMID 27998796
- NFE2L2: ExTRI2; PMID 26232730, 37759514
- CCNE1: ExTRI2; PMID 35155249
- STAT3: ExTRI2 (90 up, 2 down); PMID 27530113, 21050133, 31870221, 16705451, 33330321, 29894800, 27216177, 20197088 and 97 more
- SPSB1: ExTRI2; PMID 37209006
- PDCD1LG2: ExTRI2 (2 up, 0 down); PMID 20390427
- CD274: ExTRI2 (70 up, 7 down); PMID 35568074, 31865052, 36895967, 34975854, 34576006, 29147602, 32724352, 33272890 and 52 more
- STAT6: ExTRI2 (2 up, 0 down); PMID 17652621, 15044251
- CXCL3: ExTRI2; PMID 30348900
- IRF1: ExTRI2 (9 up, 0 down); PMID 30348900, 29291551, 28551546, 28977839, 25172660, 11739238, 8007943, 10975815
- BATF3: ExTRI2; PMID 28659618
- TBX21: ExTRI2 (2 up, 0 down); PMID 18414429, 21239533
- ADIPOQ (adiponectin, C1Q and collagen domain containing): ExTRI2 (2 up, 0 down); PMID 15304336
- CASP9: ExTRI2; PMID 31250048
- SLC9A3: ExTRI2 (2 up, 0 down); PMID 21282559
- SLC3A2: ExTRI2; PMID 34717796
- ADAMTS4: ExTRI2 (2 up, 0 down); PMID 21482542, 17208315
- TNFRSF11B: ExTRI2; PMID 17332531
- ETV6: ExTRI2; PMID 11278610
- XIAP: ExTRI2; PMID 15604280
- SOCS5 (suppressor of cytokine signaling 5): ExTRI2; PMID 37646261
- SPI1: ExTRI2 (4 up, 0 down); PMID 21789226, 35045965
- FBXO32: ExTRI2; PMID 35319902
- IL1A: ExTRI2; PMID 28068414
- FZD7: ExTRI2; PMID 20868760
- SDCBP (syndecan binding protein): ExTRI2 (3 up, 0 down); PMID 29118922
- CCN2: ExTRI2 (5 up, 0 down); PMID 23108098, 28115285, 16707113
- DDX3X: ExTRI2; PMID 35692100
- PTK2B: ExTRI2 (5 up, 0 down); PMID 10362354, 19542364, 11435425, 17519353
- AGRP: ExTRI2 (2 up, 1 down); PMID 31592599, 34184397, 16876574
- MAP1LC3A: ExTRI2; PMID 34997949
- HMOX1: ExTRI2 (7 up, 0 down); PMID 20568122, 20875851, 29049036, 26232730, 28880262
- POMC: ExTRI2 (3 up, 1 down); PMID 31592599, 28919782, 31847355, 34184397
- G6PD: ExTRI2 (2 up, 0 down); PMID 37949355
- MSN: ExTRI2; PMID 33608185
- ERBB2: ExTRI2 (2 up, 0 down); PMID 21541970, 23228483
- IRS2: ExTRI2 (2 up, 0 down); PMID 15777207, 17536505
- IFNGR2: ExTRI2 (2 up, 0 down); PMID 22219326
- JUNB: ExTRI2; PMID 7543102, 26166822
- PMP22 (peripheral myelin protein 22): ExTRI2 (3 up, 0 down); PMID 20122990
- APLN: ExTRI2; PMID 17126924
- TRPM2: ExTRI2; PMID 25179574
- PTGS1: ExTRI2 (2 up, 0 down); PMID 38142422, 37550636
- CXCL10 (C-X-C motif chemokine ligand 10): ExTRI2 (10 up, 1 down); PMID 28233092, 28901435, 36426362, 22030398, 28879548, 34859389, 19472212, 17255201
- ORAI1: ExTRI2; PMID 27119652, 26859825
- DUSP1: ExTRI2 (4 up, 0 down); PMID 29797567, 14551204
- ID1: ExTRI2; PMID 19571317, 21472453
- FZD1: ExTRI2 (2 up, 0 down); PMID 20868760
- IRS1: ExTRI2 (3 up, 0 down); PMID 7527025, 15777207, 17536505, 17565041
- MCL1: ExTRI2 (11 up, 1 down); PMID 20534983, 25446253, 25231749, 23880305, 25781882, 37716189, 32144852, 23650499 and 6 more
- RUNX3: ExTRI2; PMID 34798872
- F8: ExTRI2; PMID 32211575
- FOXP3: ExTRI2 (2 up, 0 down); PMID 29337110, 30242073
- RUNX2: ExTRI2 (7 up, 0 down); PMID 30529759, 27699453, 32814243, 35640164, 34580847
- BIRC2: ExTRI2 (2 up, 0 down); PMID 19564891
- TFEB: ExTRI2; PMID 28424277
- ELF5: ExTRI2; PMID 28800960
- BAX: ExTRI2 (9 up, 1 down); PMID 33123268, 29486184, 33035520, 15159394, 33927777, 31250048, 30584667, 37560637 and 4 more
- CHRNA5: ExTRI2; PMID 28750889
- VEGFA: ExTRI2 (42 up, 3 down); PMID 35973397, 24521871, 30930994, 23094067, 35510332, 21333372, 32334849, 29215754 and 33 more
- CYSLTR2: ExTRI2; PMID 17404310
- STAT4: ExTRI2 (3 up, 0 down); PMID 35614130, 34138758, 32213463
- HNF4A: ExTRI2; PMID 28922406, 12106016
- CD69: ExTRI2 (4 up, 0 down); PMID 10867504, 10594549
- CRLF2: ExTRI2 (3 up, 1 down); PMID 20128689, 33491417, 34987014, 23212523
- ESR2: ExTRI2; PMID 21546410
- RAD51: ExTRI2 (3 up, 0 down); PMID 29627078, 29483142
- TGFBR2: ExTRI2; PMID 37641106
- SOCS1: ExTRI2 (8 up, 8 down); PMID 22522613, 15072573, 11314018, 23727477, 31063584, 33388421, 36832783, 35789603 and 6 more
- NPPB: ExTRI2 (2 up, 0 down); PMID 25380525
- INS (insulin): ExTRI2; PMID 16597920, 5780061
- HAMP: ExTRI2 (21 up, 5 down); PMID 17951471, 33869267, 20030959, 34027264, 32337688, 30798817, 31524964, 30523271 and 13 more
- CHAT: ExTRI2 (2 up, 0 down); PMID 18813209, 25500624
- CPT1B: ExTRI2; PMID 27941940
- TPH1: ExTRI2 (2 up, 0 down); PMID 26136513
- RETN: ExTRI2 (2 up, 0 down); PMID 24424064
- TXK: ExTRI2; PMID 12136932, 11818507
- RHOA: ExTRI2 (2 up, 0 down); PMID 18767036, 26413812
- DKK1: ExTRI2; PMID 31842997
- CISH (cytokine inducible SH2 containing protein): ExTRI2 (5 up, 1 down); PMID 11867689, 17519353, 9843570, 10960479, 15118263, 28866095
- RBMS3 (RNA binding motif single stranded interacting protein 3): ExTRI2; PMID 33975879
- NUP62: ExTRI2; PMID 34997949
- PIK3R1: ExTRI2 (7 up, 0 down); PMID 10026141, 15530849, 18000612, 9389430, 12589944, 8615823
- RGS7: ExTRI2 (2 up, 0 down); PMID 18976543, 19304867
- LEPR: ExTRI2 (3 up, 0 down); PMID 23963458, 18239666, 18718905, 24069551
- SLC9A1: ExTRI2 (10 up, 0 down); PMID 31171046, 22740348, 19341767, 11278760, 12795614, 32904684, 17050776
- SLC5A1 (solute carrier family 5 member 1): ExTRI2; PMID 26639094, 32529300
- STAT5A: ExTRI2 (36 up, 1 down); PMID 20372811, 15213094, 18694336, 18239084, 18216297, 22018398, 17519353, 18228120 and 38 more
- DBH: ExTRI2; PMID 31526440
- CRYAB: ExTRI2; PMID 19538478
- REN: ExTRI2; PMID 17873518, 16269269
- CCND1: ExTRI2 (25 up, 3 down); PMID 35155249, 19638583, 28444938, 30119212, 16155412, 21719533, 18695876, 17519353 and 23 more
- IGFBP3: ExTRI2 (3 up, 0 down); PMID 37162340, 23392098, 26670721
- IGHMBP2: ExTRI2; PMID 37641106
- SERPINA3: ExTRI2 (2 up, 0 down); PMID 16574984, 9878534
- JAG1 (jagged canonical Notch ligand 1): ExTRI2 (2 up, 0 down); PMID 30529759, 24265293
- CEBPA: ExTRI2; PMID 19107852
- AQP8: ExTRI2; PMID 33456300
- MDK: ExTRI2; PMID 30730307
- AKT1: ExTRI2 (20 up, 0 down); PMID 19638583, 23426872, 16818614, 18441519, 16567515, 16740977, 24441870, 16517948 and 13 more
- STAM2: ExTRI2; PMID 10993906
- MAPK1: ExTRI2 (14 up, 3 down); PMID 8537333, 16740977, 23499905, 14551204, 16788692, 30730307, 11231909, 19665053 and 5 more
- BMP2: ExTRI2; PMID 26636769
- IL17A: ExTRI2 (6 up, 0 down); PMID 21645256, 20623549, 32149730, 25663681, 36182798, 16622035
- SH3BP5: ExTRI2; PMID 25138702
- IFNG: ExTRI2 (14 up, 2 down); PMID 30827273, 35710633, 36217178, 25746371, 25499728, 27103383, 37269741, 30578352 and 7 more
- TFRC: ExTRI2; PMID 30108502
- NBN: ExTRI2; PMID 17431132
- PTK2: ExTRI2 (3 up, 0 down); PMID 29228301, 10486260, 9553131
- GAST: ExTRI2 (4 up, 0 down); PMID 21509655, 9154835, 10574332
- CRKL (CRK like proto-oncogene, adaptor protein): ExTRI2; PMID 11369622
- KHDRBS1: ExTRI2; PMID 21672929
- ATG7: ExTRI2; PMID 28094778
- RALA: ExTRI2; PMID 12218045
- DEFB103B: ExTRI2; PMID 19734018
- OGT: ExTRI2; PMID 37034230
- HIF1A: ExTRI2 (9 up, 3 down); PMID 36255003, 29215754, 29890157, 30007476, 21472453, 28598077, 29393444, 18258605 and 4 more
- CX3CL1: ExTRI2 (2 up, 0 down); PMID 25375377
- FLI1: ExTRI2; PMID 21148317, 16930139
- RBPJ: ExTRI2; PMID 21731759
- STIM1: ExTRI2; PMID 26859825
- GDF10: ExTRI2; PMID 31381959
- ITGAL: ExTRI2; PMID 26413812
- CD86: ExTRI2; PMID 34191381
- MIR215: ExTRI2; PMID 31949811
- IL13RA2: ExTRI2; PMID 11709700
- ABL1: ExTRI2 (2 up, 0 down); PMID 21183952
- CTNNB1: ExTRI2 (3 up, 0 down); PMID 20503246, 33194732
- ACAT1: ExTRI2 (2 up, 0 down); PMID 19625677
- POU5F1 (POU class 5 homeobox 1): ExTRI2 (2 up, 0 down); PMID 35387234, 33529470, 26376676
- PRKAA2: ExTRI2 (2 up, 0 down); PMID 17054914
- PLCG2: ExTRI2; PMID 18000612
- CXCL1: ExTRI2 (8 up, 0 down); PMID 31438997, 12008100, 20621720, 20940045, 37443111
- CDC42: ExTRI2 (2 up, 0 down); PMID 29853638, 18767036
- KRT19: ExTRI2; PMID 14694154
- SOD3: ExTRI2; PMID 25749103
- THBS1: ExTRI2 (3 up, 0 down); PMID 22592401, 28115285
- BACE1: ExTRI2 (6 up, 1 down); PMID 19508864, 31063584, 17091494, 27977755
- MMP3: ExTRI2 (2 up, 0 down); PMID 26580615, 35280699
- REG1B: ExTRI2 (3 up, 0 down); PMID 25767811, 26866937
- NOL3: ExTRI2; PMID 27748739
- IL4 (interleukin 4): ExTRI2; PMID 10845915
- LHCGR: ExTRI2; PMID 36202220
- PIM2: ExTRI2; PMID 18775810
- OPA1 (OPA1 mitochondrial dynamin like GTPase): ExTRI2; PMID 34418601
- HSPA1B: ExTRI2 (7 up, 0 down); PMID 17466927, 34516361, 29394239, 14984365
- FOXM1: ExTRI2; PMID 34116927
- NOS3: ExTRI2 (9 up, 1 down); PMID 11042169, 23747947, 31948746, 17167542, 32922141, 17229938
- FLG: ExTRI2; PMID 35696096
- FGF14: ExTRI2; PMID 32599005
- IL4R: ExTRI2; PMID 10641437
- CXCL12: ExTRI2 (4 up, 0 down); PMID 22360948, 31030094, 28903325, 17169599
- LEP: ExTRI2 (5 up, 0 down); PMID 15389880, 36615735, 23963458, 17565041
- AXL: ExTRI2; PMID 31723838
- GATA1: ExTRI2 (3 up, 0 down); PMID 22346774
- FYN: ExTRI2 (2 up, 1 down); PMID 34847985, 10551884, 16257270
- CTSD: ExTRI2; PMID 28424277
- ILF2: ExTRI2; PMID 33975879
- ACTA2: ExTRI2 (2 up, 0 down); PMID 28881584
- CYLD: ExTRI2; PMID 38001512
- FGF2: ExTRI2 (7 up, 0 down); PMID 21333372, 31948746, 30285793, 21418908, 32219336
- DCTN6: ExTRI2; PMID 21423214, 20196786, 30599913, 22580455
- ABCA1: ExTRI2 (4 up, 1 down); PMID 32785591, 25194807, 23430591, 34445501
- MAPK3: ExTRI2; PMID 10362354
- RBP4: ExTRI2; PMID 33889291
- NPPA: ExTRI2 (2 up, 0 down); PMID 25380525
- CD44: ExTRI2; PMID 33194732
- ZC3H12A: ExTRI2; PMID 31611552
- IFNB1: ExTRI2 (2 up, 0 down); PMID 18209032, 30348900
- PBK (PDZ binding kinase): ExTRI2; PMID 35780928
- TINCR: ExTRI2; PMID 33446634
- RALB: ExTRI2; PMID 12218045
- OCLN: ExTRI2; PMID 36847760
- HK2: ExTRI2 (2 up, 0 down); PMID 30096628, 32843235
- HPSE: ExTRI2 (5 up, 0 down); PMID 26489695, 32745462, 27067977
- EGFR: ExTRI2 (8 up, 2 down); PMID 9790226, 17362940, 14517795, 9363897, 12642595, 27025877, 37656314, 29061394 and 1 more
- CSK: ExTRI2; PMID 10600634
- PFN1: ExTRI2 (2 up, 0 down); PMID 21586339, 34741409
- ATF6: ExTRI2; PMID 33599179
- RAF1: ExTRI2 (3 up, 0 down); PMID 8876196
- ALOX15: ExTRI2 (7 up, 0 down); PMID 12748293, 9822675, 34486255, 16675443, 23124025
- HSD3B1: ExTRI2 (2 up, 0 down); PMID 25603467
- IL10: ExTRI2 (6 up, 3 down); PMID 36217178, 34191381, 31712941, 33938607, 34129203, 36847760, 35465093, 27998796 and 2 more
- PTPN1: ExTRI2 (3 up, 0 down); PMID 17762161, 28686728, 20601126
- PDK4: ExTRI2; PMID 31732953
- BCL2: ExTRI2 (21 up, 3 down); PMID 20534983, 21520296, 20196786, 33123268, 30119212, 28444938, 9139679, 30599913 and 25 more
- GFAP: ExTRI2 (11 up, 0 down); PMID 21470923, 31626364, 23264628, 21833841, 31142341, 28296539, 30643061, 14996842 and 1 more
- CSF2RB (colony stimulating factor 2 receptor subunit beta): ExTRI2; PMID 10037724
- IL22: ExTRI2; PMID 32149730
- LGR5: ExTRI2; PMID 33194732
- SERPINE1: ExTRI2 (3 up, 0 down); PMID 36781088, 24573038
- MMP9: ExTRI2 (20 up, 4 down); PMID 32829707, 33228717, 32913508, 26151358, 33413536, 29278657, 32047820, 26202362 and 13 more
- CXCL8: ExTRI2 (14 up, 0 down); PMID 17726017, 19349617, 22171994, 18501560, 26166574, 25335112, 24063987, 21893572 and 2 more
- TIMP1: ExTRI2 (2 up, 0 down); PMID 18577571, 28115285, 30973282
- SMAD3 (SMAD family member 3): ExTRI2 (3 up, 0 down); PMID 37641106, 24573038
- BIRC3: ExTRI2 (6 up, 0 down); PMID 12393423, 15845643, 19564891
- ERBIN (erbb2 interacting protein): ExTRI2; PMID 23774064
- IDO1 (indoleamine 2,3-dioxygenase 1): ExTRI2 (4 up, 0 down); PMID 32217098, 27199222, 31377585, 35505420, 30264546
- ALDH1A3: ExTRI2; PMID 34440089
- LDLR: ExTRI2; PMID 25488447
- ISYNA1: ExTRI2 (7 up, 0 down); PMID 31837806, 24055641
- ZFP36: ExTRI2; PMID 21339300
- CCL22: ExTRI2; PMID 37239060
- FGL1 (fibrinogen like 1): ExTRI2; PMID 32810392
- KCNN4: ExTRI2 (3 up, 0 down); PMID 20177667
- SOD2: ExTRI2 (2 up, 0 down); PMID 27057278
- HBEGF: ExTRI2; PMID 25939532, 32906753
- MMP2: ExTRI2 (11 up, 4 down); PMID 32913508, 28440514, 22171994, 29278657, 28279039, 26153131, 33805840, 28618084 and 7 more
- HTR1B: ExTRI2 (3 up, 0 down); PMID 34624308
- CCL17: ExTRI2 (2 up, 0 down); PMID 25824485, 37239060
- GAP43: ExTRI2 (2 up, 0 down); PMID 15716400, 24708926
- IRF8: ExTRI2 (2 up, 0 down); PMID 28856571, 29247272
- SRC (SRC proto-oncogene, non-receptor tyrosine kinase): ExTRI2 (3 up, 1 down); PMID 29393444, 20197088, 21075308, 30106097, 18488018
- SLC22A8: ExTRI2; PMID 29487013
- SOX4: ExTRI2; PMID 35513871
- CSNK2A2: ExTRI2; PMID 34418601
- CSF3R: ExTRI2; PMID 18922133
- ACTA1 (actin alpha 1, skeletal muscle): ExTRI2; PMID 37154979
- HSPA4: ExTRI2; PMID 30194286
- IRAK3: ExTRI2; PMID 25259522
- CD40: ExTRI2; PMID 14730712
- MAPK8: ExTRI2; PMID 18492823, 12686512
- STAT1 (signal transducer and activator of transcription 1): ExTRI2 (19 up, 1 down); PMID 35879405, 30558329, 33712566, 17670769, 26345342, 20440769, 11756159, 11840778 and 18 more
- TWIST1 (twist family bHLH transcription factor 1): ExTRI2 (6 up, 0 down); PMID 26515594, 29278657, 27654855, 25684140, 24718681
- DDIT3: ExTRI2; PMID 34488550
- SLC7A11: ExTRI2; PMID 34902522
- A2M (alpha-2-macroglobulin): ExTRI2 (2 up, 0 down); PMID 16959875, 10770492
- ARG2: ExTRI2; PMID 22521289
- CSN2: ExTRI2 (7 up, 0 down); PMID 9544990, 12691918, 32828499, 24952131, 8912807, 11751460, 10887516, 9414461 and 1 more
